A KEGG ortholog group

## Functional classification
KEGG Orthology (KO) > Not Included in Pathway or Brite > Unclassified: metabolism > Enzymes with EC numbers
Enzymes > 4. Lyases > 4.1  Carbon-carbon lyases > 4.1.2  Aldehyde-lyases > 4.1.2.62  this ortholog

Name of this ortholog: 5-deoxyribulose 1-phosphate aldolase
KEGG ortholog K24269
Symbol: ald2
EC: 4.1.2.62

## Cross-references
COG: COG0235

## References
North JA et al. Microbial pathway for anaerobic 5'-methylthioadenosine metabolism coupled to ethylene formation. Proc Natl Acad Sci U S A 114:E10455-E10464 (2017) doi:10.1073/pnas.1711625114
